taurochenodeoxycholate,[reduced NADPH---hemoprotein reductase]:oxygen oxidoreductase (6alpha-hydroxylating)
KEGG reaction R07205

Equation:
Taurochenodeoxycholate + [Reduced NADPH---hemoprotein reductase] + Oxygen <=> Taurohyocholate + [Oxidized NADPH---hemoprotein reductase] + H2O

Compounds:
  H2O (C00001, H2O)
  Oxygen (C00007, O2)
  [Reduced NADPH---hemoprotein reductase] (C03024)
  [Oxidized NADPH---hemoprotein reductase] (C03161)
  Taurochenodeoxycholate (C05465, C26H45NO6S)
  Taurohyocholate (C15516, C26H45NO7S)

Substrate-product pairs:
  Taurochenodeoxycholate / Taurohyocholate (RC00613)

Enzymes:
  taurochenodeoxycholate 6alpha-hydroxylase (EC 1.14.14.57)

Cross-references:
  RHEA: 17860
